PRRC2C: innate immunity interactions
Curated in InnateDB. Organism: Homo sapiens.

PRRC2C interacts with Stat3 (physical association). pull down, epithelial cell, embryonic kidney cell line, PMID 24013128
Ubiquitination reaction involving PRRC2C and UBB (ubiquitination reaction). ubiquitinase assay, T cell, T-lymphocyte cell line, PMID 24816145
ZFP41 interacts with PRRC2C (physical association). anti tag coimmunoprecipitation, epithelial cell, embryonic kidney cell line, PMID 26186194